MNXR164491: reaction in the MetaNetX namespace

Reaction: dTDP-N-acetyl-alpha-D-glucosamine + diphosphate = N-acetyl-alpha-D-glucosamine 1-phosphate + H(+) + dTTP
Mass and charge balanced.
Compounds:
- dTDP-N-acetyl-alpha-D-glucosamine (MNXM1100884; metacycM:CPD-21485), C18H27N3O16P2, charge -2, SMILES CC(=O)N[C@H]1[C@@H](OP(=O)([O-])OP(=O)([O-])OC[C@H]2O[C@@H](N3C=C(C)C(=O)NC3=O)C[C@@H]2O)O[C@H](CO)[C@H](O)[C@@H]1O
- diphosphate (MNXM11; chebi:33019), HO7P2, charge -3, SMILES [H]OP(=O)([O-])OP(=O)([O-])[O-]
- N-acetyl-alpha-D-glucosamine 1-phosphate (MNXM1105798; chebi:57776), C8H14NO9P, charge -2, SMILES CC(=O)N[C@H]1[C@@H](OP(=O)([O-])[O-])O[C@H](CO)[C@@H](O)[C@@H]1O
- H(+) (MNXM1; mnx:PROTON), H, charge 1, SMILES [H+]
- dTTP (MNXM394; chebi:37568), C10H13N2O14P3, charge -4, SMILES CC1=CN([C@H]2C[C@H](O)[C@@H](COP(=O)([O-])OP(=O)([O-])OP(=O)([O-])[O-])O2)C(=O)NC1=O
EC numbers: 2.7.7

The same reaction in each source database:
- MetaCyc RXN-19881: dTTP + N-acetyl-alpha-D-glucosamine 1-phosphate + H+ => diphosphate + dTDP-N-acetyl-alpha-D-glucosamine
- ModelSEED rxn48469: TTP + N-Acetyl-alpha-D-glucosamine 1-phosphate = PPi + dTDP-N-acetyl-alpha-D-glucosamine
